OR5AL1: pathway-derived functional interactions
Reactome functional interaction network. Organism: Homo sapiens.

OR5AL1 is functionally linked, without direction, to [same complex, shared input] GNAL, GNB1, GNG13.